Casein kinase I isoform epsilon (gene CSNK1E, UniProt P49674, HMDBP09459, locus 22q13.1); also called CKI-epsilon, CKIe

Organism: Homo sapiens
Type: enzyme
EC: 2.7.11.1
Location: Nucleus; Cytoplasm
General function: Involved in protein kinase activity
Specific function: Casein kinases are operationally defined by their preferential utilization of acidic proteins such as caseins as substrates. Can phosphorylate a large number of proteins. Participates in Wnt signaling. Phosphorylates DVL1. Central component of the circadian clock. May act as a negative regulator of circadian rhythmicity by phosphorylating PER1 and PER2. Retains PER1 in the cytoplasm. Inhibits cytokine-induced granuloytic differentiation
Domains: Pkinase (PF00069)

Associated metabolites
Adenosine triphosphate; ADP

Gene Ontology
Function: protein kinase activity; protein serine/threonine kinase activity; transferase activity; transferase activity, transferring phosphorus-containing groups; kinase activity; nucleoside binding; purine nucleoside binding; adenyl nucleotide binding; adenyl ribonucleotide binding; atp binding; catalytic activity; binding
Process: phosphorylation; protein amino acid phosphorylation; metabolic process; phosphate metabolic process; phosphorus metabolic process; cellular metabolic process

References
PMID 15489334, PMID 18669648, PMID 19690332, PMID 18691976, PMID 19369195, PMID 15302935, PMID 17081983, PMID 10591208, PMID 19413330, PMID 18220336, PMID 15461802, PMID 19007248, PMID 17344846, PMID 17192257, PMID 16513652, PMID 15070676, PMID 16618118, PMID 7797465, PMID 10790862, PMID 12556519